MNXR114300: 3-methyl-2-oxobutanoate dehydrogenase (2-methylpropanoyl-transferring)

Reaction: CO2 (MNXM13) + 2-(alpha-Hydroxypropyl)thiamine diphosphate (MNXM164098) = 2-oxobutanoate (MNXM159) + 4 H(+) (MNXM1) + thiamine diphosphate (MNXM256)
Mass and charge balanced.
EC numbers: 1.2.4.4 (3-methyl-2-oxobutanoate dehydrogenase (2-methylpropanoyl-transferring))

The same reaction in each source database:
- KEGG R10996: 2-Oxobutanoate + Thiamin diphosphate <=> 2-(alpha-Hydroxypropyl)thiamine diphosphate + CO2
